MNXR204113: reaction in the MetaNetX namespace

Reaction: N-acetyl-leucine (MNXM1369366) [side 1] = N-acetyl-leucine (MNXM1369366) [side 2]
Mass and charge balanced. Transport between compartments.
Compounds:
- N-acetyl-leucine (MNXM1369366; chebi:166830), C8H15NO3, charge 0, SMILES CC(=O)NC(CC(C)C)C(=O)O

The same reaction in each source database:
- VMH ACLEUte: N-Acetylleucine [cytosol] => N-Acetylleucine [extracellular]
- VMH ACLEUtm: N-Acetylleucine [mitochondrion] => N-Acetylleucine [cytosol]
